Pathway figure: Contrasting roles for histone 3 lysine 27 demethylases in acute lymphoblastic leukemia
Paper: Contrasting roles for histone 3 lysine 27 demethylases in acute lymphoblastic leukemia. Panagiotis Ntziachristos, et al. Nature. 2014 Oct 23;514(7523):513-517. PMC4209203, Extended Data Figure 10
Automatic matches of the figure's words to Homo sapiens gene names (unchecked): CSHL1, EZH2, KDM6B, EED, JARID2, NCOR2, PHF8, FBXW7, SET, KMT2A, SUZ12, MAML1, KDM1A, NOTCH1

Caption: a, Schematic representation of the H3K27me3 writer (polycomb complex, right panel) and eraser JMJD3 (left panel). EZH2 entails the catalytic subunit of the complex through its SET domain, whereas EED subunit recognizes the H3K27me3 mark and helps polycomb binding. JmjC domain activity is inhibited by the small molecule inhibitor GSKJ4. b, Main notion of the key role of JMJD3 in the NOTCH1 transcriptional complex’ Before activation of the NOTCH1 signaling pathway the promoters of classical NOTCH1 targets are bound by RBBJk together with components of the co-repressor complexes and poycomb repressive complex 2 (PRC2), leading to low gene expression. After binding of NOTCH1 and its co-activator MAML1 the genes are activated through recruitment of JMJD3 and MLL complex, with simultaneous eviction of PRC2, which leads to demethylation of H3K27me3 and methylation of H3K4me3.
